MNXR137222: Acyl-[acyl-carrier-protein] hydrolase

Reaction: octadecanoate + ACP = stearoyl-ACP + H2O
Not balanced or not checked.

The same reaction in each source database:
- ModelSEED rxn12937 (Acyl-[acyl-carrier-protein] hydrolase; FAS1_8_f): H2O + stearoyl-ACP = H+ + ocdca + ACP
